CUL3
Type: protein
Organism: Homo sapiens
Identifier: Q13618
Protein name: Cullin-3

Curated causal relations that act on it:
1. GAN (Gigaxonin) up-regulates the activity of CUL3 by binding.
  Evidence (PMID 18680552; Mus musculus, brain): Gigaxonin is the substrate-specific adaptor for a new Cul3-E3-ubiquitin ligase family that promotes the proteasome dependent degradation of its partners MAP1B, MAP8 and tubulin cofactor B.
2. KEAP1 (Kelch-like ECH-associated protein 1) up-regulates the activity of CUL3 by binding.
  Evidence (PMID 15983046; Chlorocebus aethiops, COS-1 cell): Keap1 is a BTB-Kelch protein that functions as a substrate adaptor protein for a Cul3-dependent E3 ubiquitin ligase complex. Keap1 targets its substrate, the Nrf2 transcription factor, for ubiquitination and subsequent degradation by the 26 S proteasome. The N-terminal BTB domain and central linker region of Keap1 bind Cul3, whereas the C-terminal Kelch domain of Keap1 binds Nrf2 via residues located within loops that extend out from the bottom of the Kelch domain
3. SPOP (Speckle-type POZ protein) up-regulates the activity of CUL3 by binding.
  Evidence (PMID 34599168; Homo sapiens, HEK-293 cell): Here we show that the CULLIN3 E3 ubiquitin ligase adaptor protein SPOP binds Geminin at endogenous level and regulates DNA replication. SPOP promotes K27-linked non-degradative poly-ubiquitination of Geminin at lysine residues 100 and 127.
4. NAE (complex: NAE1, UBA3) up-regulates the activity of CUL3 by neddylation.
  Evidence (PMID 25504797; Homo sapiens): The family of cullin proteins is the most established target for NEDD8. In humans, it is composed of seven cullins (Cul1, 2, 3, 4A, 4B, 5 and 7), whereas PARC (CUL9) and APC2 (component of the anaphase promoting complex APC) contain a cullin-homology domain. All cullins are modified with NEDD8The role of cullin NEDDylation is to enhance the activity of the CRLs and subsequent ubiquitination and degradation of the regulated substrates.